Candidate Homo sapiens genes, from OCR of the figure and alias matching: MST1, STK3, LATS1, LATS2, YWHAQ, YY1AP1, LARGE1, VGLL4

Caption: Hippo Pathway for tumor suppression. Inactivation of YAP/TAZ leads to oncogenic transcriptional module. Its inactivation is due to activation of hippo kinases MST1/2 that facilitates activation of LATS1/2 thereby phosporylating and retaining YAP/TAZ in the cytoplasm via 14–3-3 or being subjected to proteasomal or autophagy-induced degradation. Followed by this, suppression of TEAD-mediated gene transcription occurs. On the other hand, inactivation of hippo kinases occurs due to myriad reasons. Inactivation of hippo kinases leads to dephosphorylation of YAP/TAZ and translocates inside the nucleus inducing TEAD target gene expression. However, recent studies highlight Hippo-YAP-independent activation of TEAD too.,.
Paper: Colon cancer stem cells: Potential target for the treatment of colorectal cancer. Riya Gupta, et al. Cancer Biol Ther. 2019;20(8):1068-1082. PMC6606008, Figure 4
Pathway figure: Hippo Pathway for tumor suppression
